Pathway figure: Comprehensive pathway of Alzheimer’s disease derived from the Kyoto Encyclopedia of Genes and Genomes (KEGG)
Paper: Comparative Gene-Expression Analysis of Alzheimer’s Disease Progression with Aging in Transgenic Mouse Model. Noman Bin Abid, et al. Int J Mol Sci. 2019 Mar;20(5):1219. PMC6429175, F8
Text mining of the figure suggests these Homo sapiens genes: APP, IDE, NCSTN, BAD, CASP9, LPL, CASP3, APOE, APAF1, FAS, CASP8, BID, FADD, SNCA, CASP12, DCC, ATF6, TNF, CASP7, GSK3B
Text mining of the figure suggests these Mus musculus genes: App, cx, Ide, Ncstn, Bad, Casp9, Lpl, Casp3, Apoe, Apaf1, Casp8, Bid, Fadd, Snca, Casp12, Dcc, Atf6, Tnf, Casp7, Gsk3b, ap

Caption: Comprehensive pathway of Alzheimer’s disease derived from the Kyoto Encyclopedia of Genes and Genomes (KEGG). This pathway shows a detailed summary of all the important genes involved in the molecular mechanisms in disease onset. Solid square boxes of different colors represent proteins while Colored squares without fill represents molecular events of the disease respectively.
